# mRNA export factor
KEGG ortholog K14298
Symbol: RAE1, GLE2

Pathways:
* Nucleocytoplasmic transport (map03013)
* Amyotrophic lateral sclerosis (map05014)
* Influenza A (map05164)

Functional classification:
* KEGG Orthology (KO) > Brite Hierarchies > Protein families: genetic information processing > Messenger RNA biogenesis
* KEGG Orthology (KO) > Brite Hierarchies > Protein families: genetic information processing > Chromosome and associated proteins
* Messenger RNA biogenesis > Eukaryotic type > mRNA surveillance and transport factors > Transport factors > Nuclear pore complex
* Chromosome and associated proteins > Eukaryotic type > Centrosome formation proteins > Spindle formation proteins

Genes in model organisms:
* Homo sapiens (human): RAE1
* Mus musculus (house mouse): Rae1
* Drosophila melanogaster (fruit fly): CG12782, Rae1
* Caenorhabditis elegans (nematode): rae-1
* Saccharomyces cerevisiae (budding yeast): GLE2
* Arabidopsis thaliana (thale cress): AT1G15850, RAE1
* Rattus norvegicus (rat): Rae1
* Danio rerio (zebrafish): rae1
* Schizosaccharomyces pombe (fission yeast): rae1
* Oryza sativa japonica (Japanese rice): 4326570, 4344798

Cross-references:
* COG: COG2319
* TC: 1.I.1.1

References:
* Pritchard CE et al. RAE1 is a shuttling mRNA export factor that binds to a GLEBS-like NUP98 motif at the nuclear pore complex through multiple domains. J Cell Biol 145:237-54 (1999) doi:10.1083/jcb.145.2.237
* Murphy R et al. GLE2, a Saccharomyces cerevisiae homologue of the Schizosaccharomyces pombe export factor RAE1, is required for nuclear pore complex structure and function. Mol Biol Cell 7:1921-37 (1996) PMID:8970155
* Bharathi A et al. The human RAE1 gene is a functional homologue of Schizosaccharomyces pombe rae1 gene involved in nuclear export of Poly(A)+ RNA. Gene 198:251-8 (1997) PMID:9370289
